MNXR148089: trans-cyclohexane-1,2-diol:NAD+ 1-oxidoreductase

Reaction: NADH + 2-hydroxycyclohexan-1-one + H(+) = trans-cyclohexane-1,2-diol + NAD(+)
Mass and charge balanced.
EC numbers: 1.1.1.174 (cyclohexane-1,2-diol dehydrogenase)

The same reaction in each source database:
- KEGG R03279 (trans-cyclohexane-1,2-diol:NAD+ 1-oxidoreductase): trans-1,2-Cyclohexanediol + NAD+ <=> 2-Hydroxycyclohexan-1-one + NADH + H+
- Rhea 18141: trans-cyclohexane-1,2-diol + NAD(+) = 2-hydroxycyclohexan-1-one + NADH + H(+)
- ModelSEED rxn02348 (trans-cyclohexane-1,2-diol:NAD+ 1-oxidoreductase; R03279; cyclohexane-1,2-diol dehydrogenase): NAD + trans-1,2-Cyclohexanediol = NADH + H+ + 2-Hydroxycyclohexan-1-one
